Organism: Homo sapiens

Regulation collected from pathway and interaction resources:
- HNF1A (Hepatocyte nuclear factor 1-alpha) induces transcription of [this gene product] [TransmiR; PMID 18492795, 26221053]
- HNF4A (Hepatocyte nuclear factor 4-alpha) induces transcription of [this gene product] [TransmiR; PMID 28217257]

Target: hsa-miR-194-3p
Identifier: MIMAT0004671